Organism: Escherichia coli K-12
EC: 2.1.2.-

## Function
Involved in ATP binding. Catalyzes two reactions:the first one is the production of beta-formyl glycinamide ribonucleotide (GAR) from formate, ATP and beta GAR; the second, a side reaction, is the production of acetyl phosphate and ADP from acetate and ATP.

## Reactions catalysed
Tetrahydrofolic acid + 5'-Phosphoribosyl-N-formylglycinamide => Water + 5,10-Methenyltetrahydrofolic acid + Glycineamideribotide
Tetrahydrofolic acid + 5'-Phosphoribosyl-N-formylglycinamide => 10-Formyltetrahydrofolate + Glycineamideribotide
5'-phosphoribosyl-a-N-formylglycineamidine + Tetrahydrofolic acid => Water + Glycineamideribotide + 5,10-Methenyltetrahydrofolic acid
N1-(5-phospho-β-D-ribosyl)glycinamide + Adenosine triphosphate + Formic acid => 5'-Phosphoribosyl-N-formylglycinamide + Adenosine diphosphate + Phosphate + Hydrogen Ion

Enzyme or complex: phosphoribosylglycinamide formyltransferase 2 (Phosphoribosylglycinamide formyltransferase 2, purT, UniProt P33221)